Kinetic measurements of one enzymatic reaction
Homo sapiens: enzyme, SLC7A5 (Q01650), SLC3A2 (P08195). Source: Human L-type amino acid transporter 1 (LAT1): characterization of function and expression in tumor cell lines (PMID 11557028).
  forward direction; tissue teratocarcinoma cell; rate law Michaelis-Menten; recombinant; pH 7.4; Km(L-Asparagine) 0.00215 M, concentration(L-Asparagine) 3e-05 to 0.01 M
Rattus norvegicus: enzyme, Slc7a8 (Q9WVR6), Slc3a2 (Q794F9), Slc7a8 (Q9WVR6). Source: Identification and functional characterization of a Na+-independent neutral amino acid transporter with broad substrate selectivity (PMID 10391916).
  forward direction; tissue small intestine; rate law Michaelis-Menten; recombinant; pH 7.4; Km(L-Asparagine) 8.07e-05 M, concentration(L-Asparagine) 3e-06 to 0.003 M

Reaction: L-Asparagine <-> L-Asparagine (SABIO-RK)